Reaction: H2O + Benzoylglycyl-L-arginine <-> NH3 + Benzoylglycyl-L-citrulline (SABIO-RK)
MetaNetX Reaction: MNXR172395

Porphyromonas gingivalis: protein-arginine deiminase (EC 3.5.3.15), PG_1424 (Q9RQJ2). Source: Purification, characterization, and sequence analysis of a potential virulence factor from Porphyromonas gingivalis, peptidylarginine deiminase (PMID 10377098).
  H2O + Benzoylglycyl-L-arginine => Benzoylglycyl-L-citrulline + NH3; cofactor Riboflavin-5-phosphate, FAD; pH 8, 37 °C; concentration(Riboflavin-5-phosphate) 2.5e-05 M, Vmax 3.1e-06 mol s^-1 g^-1, concentration(FAD) 2.5e-05 M, Vmax/Km(Benzoylglycyl-L-arginine) 0.11 l g^-1 s^-1, Km(Benzoylglycyl-L-arginine) 2.8e-05 M